Reaction: 2 2-oxoglutarate + 2 O2 + (3R)-3-[(carboxymethyl)amino]butanoate = (3R)-3-isocyanylbutanoate + 3 CO2 + 2 succinate + 2 H2O
Mass and charge balanced.
Compounds:
- 2-oxoglutarate (MNXM1368744; chebi:16810), C5H4O5, charge -2, SMILES O=C([O-])CCC(=O)C(=O)[O-]
- O2 (MNXM735438; chebi:15379), O2, charge 0, SMILES O=O
- (3R)-3-[(carboxymethyl)amino]butanoate (MNXM745246; chebi:193081), C6H10NO4, charge -1, SMILES C[C@H](CC(=O)[O-])[NH2+]CC(=O)[O-]
- (3R)-3-isocyanylbutanoate (MNXM1378079; chebi:193085), C5H6NO2, charge -1, SMILES [C-]#[N+][C@H](C)CC(=O)[O-]
- CO2 (MNXM13; chebi:16526), CO2, charge 0, SMILES O=C=O
- succinate (MNXM25; chebi:30031), C4H4O4, charge -2, SMILES O=C([O-])CCC(=O)[O-]
- H2O (WATER; mnx:WATER), H2O, charge 0, SMILES [H]O[H]

The same reaction in each source database:
- MetaCyc: (R)-3-[(carboxylmethyl)amino]butanoate + 2 2-oxoglutarate + 2 dioxygen + H+ => (3R)-3-isocyanylbutanoate + 2 succinate + 3 CO2 + 2 H2O
- Rhea: (3R)-3-[(carboxymethyl)amino]butanoate + 2 2-oxoglutarate + 2 O2 = (3R)-3-isocyanylbutanoate + 2 succinate + 3 CO2 + 2 H2O

Names: (R)-3-[(carboxymethyl)amino]fatty acid dioxygenase/decarboxylase
EC numbers: 1.14.11.78 ((R)-3-[(carboxymethyl)amino]fatty acid dioxygenase/decarboxylase)
Source identifiers: MetaCyc RXN-22657, Rhea 74935
MetaNetX MNXR202189
